Organism: Mus musculus
Source: miRTarBase
Content: experimentally tested microRNA to target interactions; genes are those of the organism named

Weak evidence from HITS-CLIP, PMID 21258322 (6):
- Cep68 (centrosomal protein 68)
- Fam168b (family with sequence similarity 168, member B)
- Rab39a (RAB39A, member RAS oncogene family)
- Rasal2 (RAS protein activator like 2)
- Slc2a4 (solute carrier family 2 (facilitated glucose transporter), member 4)
- Zmym5 (zinc finger, MYM-type 5)

Weak evidence from HITS-CLIP, PMID 23142080 (1):
Pld5

Weak evidence from HITS-CLIP, PMID 25083871 (5):
Clk4, Cntnap2, Evi2b, Mef2c, Ptprb

microRNA: mmu-miR-327
